Zmynd19 (MGI:MGI:1914437)
GO-CAM causal activity model. Organism: Mus musculus.

Annotated activities:
- Zmynd19 has no recorded molecular function [no data found: GO_REF:0000015]
- Zmynd19 has no recorded biological process [no data found: GO_REF:0000015]
Other statements:
- Zmynd19 (located in cytoplasm) [direct assay: PMID 15950311]
- Zmynd19 (located in membrane) [direct assay: PMID 15950311]
- Zmynd19 (located in synapse) [direct assay: PMID 15950311]